MNXR183068: reaction in the MetaNetX namespace

Reaction: GDP (MNXM1103285) + a neolactoside VI(2)-alpha-Fuc,IV(6)-beta-[Fuc-alpha-(1->2)-Gal-beta-(1->4)-GlcNAc]-nLc6Cer(d18:1(4E)) (MNXM41358) = GDP-L-fucose (MNXM1106004) + Monofucosyllactoisooctaosylceramide (MNXM736119)
Not balanced or not checked.
Compounds:
- GDP (MNXM1103285; chebi:58189), C10H12N5O11P2, charge -3, SMILES NC1=NC2=C(N=CN2[C@@H]2O[C@H](COP(=O)([O-])OP(=O)([O-])[O-])[C@@H](O)[C@H]2O)C(=O)N1
- a neolactoside VI(2)-alpha-Fuc,IV(6)-beta-[Fuc-alpha-(1->2)-Gal-beta-(1->4)-GlcNAc]-nLc6Cer(d18:1(4E)) (MNXM41358; chebi:61644), C85H145N4O51*, charge 0, SMILES [*]C(=O)N[C@@H](CO[C@@H]1O[C@H](CO)[C@@H](O[C@@H]2O[C@H](CO)[C@H](O)[C@H](O[C@@H]3O[C@H](CO)[C@@H](O[C@@H]4O[C@H](CO[C@@H]5O[C@H](CO)[C@@H](O[C@@H]6O[C@H](CO)[C@H](O)[C@H](O)[C@H]6O[C@@H]6O[C@@H](C)[C@@H](O)[C@@H](O)[C@@H]6O)[C@H](O)[C@H]5NC(C)=O)[C@H](O)[C@H](O[C@@H]5O[C@H](CO)[C@@H](O[C@@H]6O[C@H](CO)[C@H](O)[C@H](O)[C@H]6O[C@@H]6O[C@@H](C)[C@@H](O)[C@@H](O)[C@@H]6O)[C@H](O)[C@H]5NC(C)=O)[C@H]4O)[C@H](O)[C@H]3NC(C)=O)[C@H]2O)[C@H](O)[C@H]1O)[C@H](O)/C=C/CCCCCCCCCCCCC
- GDP-L-fucose (MNXM1106004; seedM:cpd00272), C16H23N5O15P2, charge -2, SMILES C[C@@H]1O[C@@H](OP(=O)([O-])OP(=O)([O-])OC[C@H]2O[C@@H](N3C=NC4=C3N=C(N)NC4=O)[C@H](O)[C@@H]2O)[C@@H](O)[C@H](O)[C@@H]1O
- Monofucosyllactoisooctaosylceramide (MNXM736119; seedM:cpd21666)

The same reaction in each source database:
- ModelSEED rxn39603: GDP-L-fucose + Monofucosyllactoisooctaosylceramide = GDP + (Gal)4(Glc)1(GlcNAc)3(LFuc)2(Cer)1
